Organism: Methylobacterium radiotolerans (strain ATCC 27329 / DSM 1819 / JCM 2831 / NBRC 15690 / NCIMB 10815 / 0-1)

Member: Glycerol-3-phosphate dehydrogenase [NAD(P)+], gene gpsA (Mrad2831_1746), UniProt B1M7L6, EC 1.1.1.94
  dihydroxyacetone phosphate + NADH + H(+) => sn-glycerol 3-phosphate + NAD(+) [RHEA:11092]
  dihydroxyacetone phosphate + NADPH + H(+) => sn-glycerol 3-phosphate + NADP(+) [RHEA:11096]
  Location: Cytoplasm
  Function: Catalyzes the reduction of the glycolytic intermediate dihydroxyacetone phosphate (DHAP) to sn-glycerol 3-phosphate (G3P), the key precursor for phospholipid synthesis.
  Evidence for the pathway: by sequence model

Pathway: glycerophospholipid metabolism (membrane lipid metabolism) in Methylobacterium radiotolerans (strain ATCC 27329 / DSM 1819 / JCM 2831 / NBRC 15690 / NCIMB 10815 / 0-1).
